Organism: Neisseria gonorrhoeae (strain NCCP11945)

Sub-pathway: dimethylallyl diphosphate from (2E)-4-hydroxy-3-methylbutenyl diphosphate
Step 1 of 1: 4-hydroxy-3-methylbut-2-enyl diphosphate reductase, gene ispH (NGK_0106), UniProt B4RPZ2, EC 1.17.7.4
  isopentenyl diphosphate + 2 oxidized [2Fe-2S]-[ferredoxin] + H2O = (2E)-4-hydroxy-3-methylbut-2-enyl diphosphate + 2 reduced [2Fe-2S]-[ferredoxin] + 2 H(+) [RHEA:24488]
  dimethylallyl diphosphate + 2 oxidized [2Fe-2S]-[ferredoxin] + H2O = (2E)-4-hydroxy-3-methylbut-2-enyl diphosphate + 2 reduced [2Fe-2S]-[ferredoxin] + 2 H(+) [RHEA:24825]
  Cofactors: [4Fe-4S] cluster
  Function: Catalyzes the conversion of 1-hydroxy-2-methyl-2-(E)-butenyl 4-diphosphate (HMBPP) into a mixture of isopentenyl diphosphate (IPP) and dimethylallyl diphosphate (DMAPP). Acts in the terminal step of the DOXP/MEP pathway for isoprenoid precursor biosynthesis.
  Evidence for the pathway: by sequence model

Pathway: dimethylallyl diphosphate biosynthesis (isoprenoid biosynthesis) in Neisseria gonorrhoeae (strain NCCP11945).
